MNXR117945: tRNA (guanine6-N2)-methyltransferase

Reaction: S-adenosyl-L-homocysteine (MNXM1102167) + H(+) (MNXM1) + an N2-methylguanine6 in tRNA (MNXM97910) = S-adenosyl-L-methionine (MNXM1363767) + a guanine6 in tRNA (MNXM97694)
Mass and charge balanced.
Compounds:
- S-adenosyl-L-homocysteine (MNXM1102167; chebi:57856), C14H20N6O5S, charge 0, SMILES NC1=NC=NC2=C1N=CN2[C@@H]1O[C@H](CSCC[C@H]([NH3+])C(=O)[O-])[C@@H](O)[C@H]1O
- H(+) (MNXM1; mnx:PROTON), H, charge 1, SMILES [H+]
- an N2-methylguanine6 in tRNA (MNXM97910; metacycM:tRNA-Containing-N2-Methylguanine-6), C11H13N5O11P2*2, charge -2, SMILES [*]OP(=O)([O-])OC[C@H]1O[C@@H](N2C=NC3=C2N=C(NC)NC3=O)[C@H](O)[C@@H]1OP(=O)([O-])O[*]
- S-adenosyl-L-methionine (MNXM1363767; chebi:59789), C15H23N6O5S, charge 1, SMILES C[S+](CC[C@H]([NH3+])C(=O)[O-])C[C@H]1O[C@@H](N2C=NC3=C2N=CN=C3N)[C@H](O)[C@@H]1O
- a guanine6 in tRNA (MNXM97694; metacycM:Guanine6-in-tRNA), C10H11N5O11P2*2, charge -2, SMILES [*]OP(=O)([O-])OC[C@H]1O[C@@H](N2C=NC3=C2N=C(N)NC3=O)[C@H](O)[C@@H]1OP(=O)([O-])O[*]
EC numbers: 2.1.1.-; 2.1.1.256 (tRNA (guanine(6)-N(2))-methyltransferase)

The same reaction in each source database:
- MetaCyc RXN-13195: S-adenosyl-L-methionine + a guanine6 in tRNA => an N2-methylguanine6 in tRNA + S-adenosyl-L-homocysteine + H+
- ModelSEED rxn23462 (tRNA (guanine6-N2)-methyltransferase; RXN-13195.c; Trm14): S-Adenosyl-L-methionine + Guanine6-in-tRNA = S-Adenosyl-homocysteine + H+ + tRNA-Containing-N2-Methylguanine-6
